EC 3.1.1.6, acetylesterase (SABIO-RK enzyme)
Other names: acetic-ester acetylhydrolase; C-esterase (in animal tissues); acetic ester hydrolase; chloroesterase; p-nitrophenyl acetate esterase; Citrus acetylesterase
Class: Hydrolases > Acting on ester bonds > Carboxylic ester hydrolases

Reactions measured:
- H2O + Acetic ester <-> Acetate + Alcohol
- H2O + p-Nitrophenyl acetate <-> Acetate + p-Nitrophenol